RHEA:28703: Cu(2+)(in) = Cu(2+)(out)

Participants:
- Cu(2+) [copper(2+)] (inside): CHEBI:29036; formula Cu, charge 2; SMILES [Cu+2]
- Cu(2+) [copper(2+)] (outside): CHEBI:29036; formula Cu, charge 2; SMILES [Cu+2]
Reaction SMILES (left to right): [Cu+2]>>[Cu+2]
Status: approved, transport across a membrane, chemically balanced.

Enzymes curated in Swiss-Prot (14 proteins, 8 organisms):
- Aspergillus fumigatus (strain ATCC MYA-4609 / CBS 101355 / FGSC A1100 / Af293) (Neosartorya fumigata): ctrA2, High-affinity copper transporter ctrA2 (Q4WCY0; physiological direction right-to-left; experimental; PMID:25281782); ctrC, High-affinity copper transporter ctrC (Q4WHY8; physiological direction right-to-left; experimental; PMID:25281782); crmD, Putative copper transporter crmD (Q4WYN3; curator inference; PMID:25281782)
- Escherichia coli (strain K12): zupT, Zinc transporter ZupT (P0A8H3; experimental; PMID:11790762)
- Homo sapiens (Human): SLC39A11, Zinc transporter ZIP11 (Q8N1S5; physiological direction right-to-left; by similarity); SLC30A1, Proton-coupled zinc antiporter SLC30A1 (Q9Y6M5; experimental; PMID:39111308)
- Mus musculus (Mouse): Slc30a1, Proton-coupled zinc antiporter SLC30A1 (Q60738; experimental; PMID:39111308); Slc39a11, Zinc transporter ZIP11 (Q8BWY7; physiological direction right-to-left; experimental; PMID:23643525)
- Saccharomyces cerevisiae (strain ATCC 204508 / S288c) (Baker's yeast): PHO84, Inorganic phosphate transporter PHO84 (P25297; physiological direction right-to-left; experimental; PMID:12923174); CTR1, Copper transport protein CTR1 (P49573; physiological direction right-to-left; experimental; PMID:12391279, PMID:7929270)
- Bos taurus (Bovine): SLC39A11, Zinc transporter ZIP11 (Q2YDD4; physiological direction right-to-left; by similarity)
- Macaca fascicularis (Crab-eating macaque) (Cynomolgus monkey): SLC30A1, Proton-coupled zinc antiporter SLC30A1 (Q4R6K2; by similarity)
- Rattus norvegicus (Rat): Slc30a1, Proton-coupled zinc antiporter SLC30A1 (Q62720; by similarity); Slc39a11, Zinc transporter ZIP11 (Q6P6S2; physiological direction right-to-left; by similarity)

Literature: PMID:9207117, PMID:11734551, PMID:17211682
